Automatic matches of the figure's words to Homo sapiens gene names (unchecked): IRF6, PAEP

Caption: Intracellular metabolites of THP-1 monocytes represented by box and whisker plots (n=4). Significant increases of p< 0.05 are depicted by dark red, and p< 0.10 as light red. Significant decreases of p < 0.05 as dark green and p<0.10 are light green.
Paper: Monocytes sequentially rewire metabolism and bioenergetics during an acute inflammatory response. Xuewei Zhu, et al. J Leukoc Biol. ;105(2):215-228. PMC6466628, F2
Pathway figure: Quantification of carbohydrate metabolites in glycolysis/gluconeogenesis, pentose phosphate pathway, and hexosamine metabolic pathways
